Reaction: 13-methyl-trans-tetra-dec-2-enoyl-ACP + H2O = 13-methyl-3-hydroxy-tetra-decanoyl-ACP
Not balanced or not checked.

The same reaction in each source database:
- ModelSEED: 13-methyl-3-hydroxy-tetra-decanoyl-ACP = H2O + 13-methyl-trans-tetra-dec-2-enoyl-ACP

Names: 13-methyl-3-hydroxy-tetra-decanoyl-ACP hydro-lyase
EC numbers: 4.2.1.0
Source identifiers: ModelSEED rxn05402
MetaNetX MNXR134899
